Phospholipid metabolism in Geobacillus kaustophilus (strain HTA426)

Class: Lipid metabolism

Member: Phosphate acyltransferase, gene plsX (GK1188), UniProt Q5L0Q7, EC 2.3.1.274
  a fatty acyl-[ACP] + phosphate = an acyl phosphate + holo-[ACP] [RHEA:42292]
  Location: Cytoplasm
  Function: Catalyzes the reversible formation of acyl-phosphate (acyl-PO(4)) from acyl-[acyl-carrier-protein] (acyl-ACP). This enzyme utilizes acyl-ACP as fatty acyl donor, but not acyl-CoA.
  Evidence for the pathway: by sequence model
Member: Glycerol-3-phosphate acyltransferase, gene plsY (GK1766), UniProt Q5KZ35, EC 2.3.1.275
  an acyl phosphate + sn-glycerol 3-phosphate = a 1-acyl-sn-glycero-3-phosphate + phosphate [RHEA:34075]
  Location: Cell membrane; Multi-pass membrane protein
  Function: Catalyzes the transfer of an acyl group from acyl-phosphate (acyl-PO(4)) to glycerol-3-phosphate (G3P) to form lysophosphatidic acid (LPA). This enzyme utilizes acyl-phosphate as fatty acyl donor, but not acyl-CoA or acyl-ACP.
  Evidence for the pathway: by sequence model
